Reaction: 7-aminomethyl-7-carbaguanine:NADP+ oxidoreductase
KEGG reaction R07605

Equation
7-Aminomethyl-7-carbaguanine + 2 NADP+ <=> 7-Cyano-7-carbaguanine + 2 NADPH + 2 H+

Compounds
NADPH (C00005, C21H30N7O17P3)
NADP+ (C00006, C21H29N7O17P3)
H+ (C00080, H)
7-Cyano-7-carbaguanine (C15996, C7H5N5O)
7-Aminomethyl-7-carbaguanine (C16675, C7H9N5O)

Substrate-product pairs
NADPH / NADP+ (RC00001)
7-Cyano-7-carbaguanine / 7-Aminomethyl-7-carbaguanine (RC01875)

Pathways
Folate biosynthesis (map00790)
Metabolic pathways (map01100)

Modules
PreQ1 biosynthesis, GTP => 7-Aminomethyl-7-deazaguanine (M00988)

Enzymes
preQ1 synthase (EC 1.7.1.13)

Orthologs
7-cyano-7-deazaguanine reductase (queF, K06879): E. coli queF
7-cyano-7-deazaguanine reductase (queF, K09457)

Cross-references
RHEA: 13412
